Curated chemical-gene interactions, Comparative Toxicogenomics Database
Organism: Mus musculus

The compound results in increased expression of mRNA:
- Gclc, Hmox1, Nqo1 (PMID 27939242)
- C1qtnf3 (PMID 36152787)
- Eef1a1 (PMID 27015953)

The compound results in increased expression of protein:
- Gclc, Hmox1, Nfe2l2 (PMID 27939242)
- Ins1 (PMID 36152787)

The compound results in increased phosphorylation of protein:
- Nfe2l2, Prkcd (PMID 27939242)

The compound results in decreased expression of mRNA:
- Pparg (PMID 36152787)

Interactions in context:
- the compound inhibits the reaction [Doxorubicin results in increased expression of BAX mRNA] (PMID 30885636)
- the compound inhibits the reaction [Doxorubicin results in decreased expression of BCL2 mRNA] (PMID 30885636)
- the compound inhibits the reaction [Dietary Fats results in increased expression of DDIT3 protein] (PMID 30253173)
- the compound inhibits the reaction [Tunicamycin results in increased expression of DDIT3 protein] (PMID 30253173)
- the compound inhibits the reaction [Dietary Fats results in increased phosphorylation of EIF2AK3 protein] (PMID 30253173)
- the compound inhibits the reaction [Tunicamycin results in increased phosphorylation of EIF2AK3 protein] (PMID 30253173)
- the compound inhibits the reaction [Dietary Fats results in increased phosphorylation of EIF2S1 protein] (PMID 30253173)
- the compound inhibits the reaction [Tunicamycin results in increased phosphorylation of EIF2S1 protein] (PMID 30253173)
- the compound inhibits the reaction [Dietary Fats results in increased phosphorylation of ERN1 protein] (PMID 30253173)
- the compound inhibits the reaction [Tunicamycin results in increased phosphorylation of ERN1 protein] (PMID 30253173)
- GLP1R protein affects the reaction [the compound results in increased expression of GCLC mRNA] (PMID 27939242)
- PRKCD protein affects the reaction [the compound results in increased expression of GCLC mRNA] (PMID 27939242)
- rottlerin inhibits the reaction [the compound results in increased expression of GCLC protein] (PMID 27939242)
- GLP1R protein affects the reaction [the compound results in increased expression of HMOX1 mRNA] (PMID 27939242)
- the compound inhibits the reaction [Dietary Fats results in increased expression of HMOX1 mRNA] (PMID 30253173)
- the compound inhibits the reaction [Tunicamycin results in increased expression of HMOX1 mRNA] (PMID 30253173)
- the compound promotes the reaction [NFE2L2 protein binds to HMOX1 promoter] (PMID 27939242)
- NFE2L2 protein affects the reaction [the compound results in increased expression of HMOX1 protein] (PMID 27939242)
- PRKCD protein affects the reaction [the compound results in increased expression of HMOX1 mRNA] (PMID 27939242)
- rottlerin inhibits the reaction [the compound results in increased expression of HMOX1 protein] (PMID 27939242)
- the compound inhibits the reaction [Tunicamycin results in increased expression of HSPA5 protein] (PMID 30253173)
- the compound inhibits the reaction [Doxorubicin results in increased expression of IL6 mRNA] (PMID 30885636)
- the compound inhibits the reaction [FR900359 inhibits the reaction [Glucose results in increased secretion of INS1 protein]] (PMID 37217659)
- the compound promotes the reaction [Glucose results in increased secretion of INS1 protein] (PMID 37217659)
- FR900359 inhibits the reaction [the compound promotes the reaction [Glucose results in increased secretion of INS1 protein]] (PMID 37217659)
- [INSR protein affects the susceptibility to Dietary Fats] which affects the susceptibility to the compound (PMID 34801552)
- the compound inhibits the reaction [LEPR gene mutant form results in decreased expression of SLC30A8 mRNA] (PMID 21461562)
- the compound inhibits the reaction [LEPR gene mutant form results in decreased expression of SLC30A8 protein] (PMID 21461562)
- the compound inhibits the reaction [benzyloxycarbonylleucyl-leucyl-leucine aldehyde results in increased ubiquitination of NFE2L2 protein] (PMID 27939242)
- the compound inhibits the reaction [Cycloheximide results in decreased expression of NFE2L2 protein] (PMID 27939242)
- the compound inhibits the reaction [Dietary Fats affects the localization of NFE2L2 protein] (PMID 30253173)
- the compound inhibits the reaction [Dietary Fats results in increased expression of NFE2L2 mRNA] (PMID 30253173)
- the compound inhibits the reaction [Tunicamycin affects the localization of NFE2L2 protein] (PMID 30253173)
- the compound inhibits the reaction [Tunicamycin results in increased expression of NFE2L2 mRNA] (PMID 30253173)
- PRKCD protein affects the reaction [the compound results in increased phosphorylation of NFE2L2 protein] (PMID 27939242)
- the compound inhibits the reaction [Dietary Fats results in increased expression of NQO1 mRNA] (PMID 30253173)
- the compound inhibits the reaction [Tunicamycin results in increased expression of NQO1 mRNA] (PMID 30253173)
- the compound inhibits the reaction [Doxorubicin results in increased expression of TNF mRNA] (PMID 30885636)
- the compound inhibits the reaction [Dietary Fats results in increased splicing of XBP1 mRNA] (PMID 30253173)

Effects on cell and tissue processes:
- the compound affects apoptotic process, in 3T3-L1 Cells, Adipocytes (PMID 36152787)
- [the compound co-treated with Dietary Fats] results in increased apoptotic process, in Acinar Cells (PMID 24534256)
- the compound results in increased apoptotic process, in Acinar Cells (PMID 24534256)
- [Dietary Fats co-treated with the compound] results in increased autophagy, in Acinar Cells (PMID 24534256)
- the compound results in increased autophagy, in Acinar Cells (PMID 24534256)
- the compound inhibits the reaction [Dexamethasone results in increased cell death], in Pancreas, Cells, Cultured (PMID 16644695)
- the compound inhibits the reaction [Dexamethasone results in increased cell death], in Pancreas, Cell Line (PMID 16644695)
- KT 5720 inhibits the reaction [the compound inhibits the reaction [Dexamethasone results in increased cell death]], in Pancreas, Cells, Cultured (PMID 16644695)
- KT 5720 inhibits the reaction [the compound inhibits the reaction [Dexamethasone results in increased cell death]], in Pancreas, Cell Line (PMID 16644695)
- N-(2-(4-bromocinnamylamino)ethyl)-5-isoquinolinesulfonamide inhibits the reaction [the compound inhibits the reaction [Dexamethasone results in increased cell death]], in Pancreas, Cells, Cultured (PMID 16644695)
- N-(2-(4-bromocinnamylamino)ethyl)-5-isoquinolinesulfonamide inhibits the reaction [the compound inhibits the reaction [Dexamethasone results in increased cell death]], in Pancreas, Cell Line (PMID 16644695)
- the compound results in decreased cellular metabolic process, in 3T3-L1 Cells, Adipocytes (PMID 36152787)
- the compound inhibits the reaction [Doxorubicin results in increased lipid catabolic process], in Plasma (PMID 30885636)
- the compound inhibits the reaction [Dietary Fats results in increased lipid droplet formation], in Liver (PMID 30253173)
- the compound inhibits the reaction [[Streptozocin co-treated with Dietary Fats] results in increased reactive oxygen species biosynthetic process], in Pancreas, Insulin-Secreting Cells (PMID 27939242)
- the compound inhibits the reaction [Doxorubicin results in decreased superoxide dismutase activity], in Plasma (PMID 30885636)
- the compound inhibits the reaction [Dietary Fats results in increased triglyceride biosynthetic process], in Liver (PMID 30253173)

Compound: Exenatide (MeSH D000077270)
